Target: IL11
Organism: Homo sapiens
Identifier: P20809
Protein name: Interleukin-11

Regulation collected from pathway and interaction resources:
- FOXL2 (Forkhead box protein L2) activates IL11 [SPIKE; PMID 17360647]
- Signalling regulators without a cited paper, each activates IL11: CREB1, HGF, IL10, PTGS2, PTH, TGFB1 [Wang]
- Signalling regulators without a cited paper, each inhibits IL11: TNFRSF11B [Wang]
- FOSB+JUN complex induces transcription of IL11 [CytReg, ExTRI, NTNU.Curated; PMID 12929935, 15546613, 19665600, 20927330, 21931225, 23027619, 23549086, 7806493, 9488674]
- FOSB+JUNB complex induces transcription of IL11 [CytReg, ExTRI, NTNU.Curated; PMID 12929935, 15546613, 19665600, 20927330, 21931225, 23027619, 23549086, 7806493, 9488674]
- FOSB+JUND complex induces transcription of IL11 [CytReg, ExTRI, NTNU.Curated; PMID 12929935, 15546613, 19665600, 20927330, 21931225, 23027619, 23549086, 7806493, 9488674]
- FOSL1+JUN complex induces transcription of IL11 [CytReg, ExTRI, NTNU.Curated; PMID 12929935, 15546613, 19665600, 20927330, 21931225, 23027619, 23549086, 7806493, 9488674]
- FOSL1+JUNB complex induces transcription of IL11 [CytReg, ExTRI, NTNU.Curated; PMID 12929935, 15546613, 19665600, 20927330, 21931225, 23027619, 23549086, 7806493, 9488674]
- FOSL1+JUND complex induces transcription of IL11 [CytReg, ExTRI, NTNU.Curated; PMID 12929935, 15546613, 19665600, 20927330, 21931225, 23027619, 23549086, 7806493, 9488674]
- FOSL2+JUN complex induces transcription of IL11 [CytReg, ExTRI, NTNU.Curated; PMID 12929935, 15546613, 19665600, 20927330, 21931225, 23027619, 23549086, 7806493, 9488674]
- FOSL2+JUNB complex induces transcription of IL11 [CytReg, ExTRI, NTNU.Curated; PMID 12929935, 15546613, 19665600, 20927330, 21931225, 23027619, 23549086, 7806493, 9488674]
- FOSL2+JUND complex induces transcription of IL11 [CytReg, ExTRI, NTNU.Curated; PMID 12929935, 15546613, 19665600, 20927330, 21931225, 23027619, 23549086, 7806493, 9488674]
- FOS+JUN complex induces transcription of IL11 [CytReg, ExTRI, NTNU.Curated; PMID 12929935, 15546613, 19665600, 20927330, 21931225, 23027619, 23549086, 7806493, 9488674]
- FOS+JUNB complex induces transcription of IL11 [CytReg, ExTRI, NTNU.Curated; PMID 12929935, 15546613, 19665600, 20927330, 21931225, 23027619, 23549086, 7806493, 9488674]
- FOS+JUND complex induces transcription of IL11 [CytReg, ExTRI, NTNU.Curated; PMID 12929935, 15546613, 19665600, 20927330, 21931225, 23027619, 23549086, 7806493, 9488674]
- JUN complex induces transcription of IL11 [CytReg, ExTRI, NTNU.Curated; PMID 12929935, 15546613, 19665600, 20927330, 21931225, 23027619, 23549086, 7806493, 9488674]
- JUNB complex induces transcription of IL11 [CytReg, ExTRI, NTNU.Curated; PMID 12929935, 15546613, 19665600, 20927330, 21931225, 23027619, 23549086, 7806493, 9488674]
- JUNB+JUND complex induces transcription of IL11 [CytReg, ExTRI, NTNU.Curated; PMID 12929935, 15546613, 19665600, 20927330, 21931225, 23027619, 23549086, 7806493, 9488674]
- JUND complex induces transcription of IL11 [CytReg, ExTRI, NTNU.Curated; PMID 12929935, 15546613, 19665600, 20927330, 21931225, 23027619, 23549086, 7806493, 9488674]
- JUN+JUNB complex induces transcription of IL11 [CytReg, ExTRI, NTNU.Curated; PMID 12929935, 15546613, 19665600, 20927330, 21931225, 23027619, 23549086, 7806493, 9488674]
- JUN+JUND complex induces transcription of IL11 [CytReg, ExTRI, NTNU.Curated; PMID 12929935, 15546613, 19665600, 20927330, 21931225, 23027619, 23549086, 7806493, 9488674]
- JUND (Transcription factor JunD) induces transcription of IL11 [CytReg, ExTRI; PMID 12929935, 19665600, 20927330, 21931225, 24036113, 7806493, 9488674]
- FOSB (Protein FosB) induces transcription of IL11 [CytReg, ExTRI, NTNU.Curated; PMID 19665600, 20927330, 21931225]
- FOSL1 (Fos-related antigen 1) induces transcription of IL11 [CytReg, ExTRI; PMID 12929935, 22253262, 9488674]
- JUN (Transcription factor Jun) induces transcription of IL11 [CytReg; PMID 12929935, 15546613, 9488674]
- FOSL2 (Fos-related antigen 2) induces transcription of IL11 [CytReg; PMID 12929935, 9488674]
- ATF2 (Cyclic AMP-dependent transcription factor ATF-2) induces transcription of IL11 [CytReg; PMID 15546613]
- HMGA2 (High mobility group protein HMGI-C) induces transcription of IL11 [CytReg; PMID 26964871]
- HOXA10 (Homeobox protein Hox-A10) represses transcription of IL11 [GEREDB, TRRUST, DoRothEA confidence D; PMID 20478621]
- JUNB (Transcription factor JunB) induces transcription of IL11 [CytReg; PMID 12929935]
- NR3C1 (Glucocorticoid receptor) represses transcription of IL11 [ExTRI, NTNU.Curated; PMID 21931225]
- SMAD1 (SMAD family member 1) induces transcription of IL11 [CytReg; PMID 20927330]
- STAT3 (Signal transducer and activator of transcription 3) induces transcription of IL11 [TRRUST, DoRothEA confidence D; PMID 23224145]
- Transcription factors without a cited paper, each regulates transcription of IL11: FOXL2 [TFe, DoRothEA confidence A]
- hsa-miR-204-5p targets the mRNA of IL11 [miRTarBase; PMID 22629385, 31544245]
- hsa-miR-211 targets the mRNA of IL11 [miRTarBase; PMID 22629385, 24039954]
- hsa-miR-1-3p targets the mRNA of IL11 [miRTarBase; PMID 28186993]
- hsa-miR-30c targets the mRNA of IL11 [miRTarBase; PMID 23340433]
- hsa-miR-379-5p targets the mRNA of IL11 [miRTarBase; PMID 22629385]
- Small molecules without a cited paper, each acts on IL11: 31703, 3385, 9444 [CancerDrugsDB]
- Binding partners, no direction known: CSF3 [Cui2007, Wang]; MAGEA11 [HPRD, InnateDB, IntAct, SPIKE; PMID 16189514, 32296183]; S100P [BioGRID, HINT, Lit-BM-17; PMID 26551460, 26726132, 34933172]

Intercellular roles and location: ecm, extracellular, intracellular, ligand, secreted
SIGNOR pathways: iCAF signaling in PDAC
NetPath pathways: Interleukin-11 (IL-11)
SignaLink pathways: JAK/STAT